L-citrulline:L-aspartate ligase (AMP-forming)
KEGG reaction R01954

## Equation
ATP + L-Citrulline + L-Aspartate <=> AMP + Diphosphate + N-(L-Arginino)succinate

## Compounds
* ATP (C00002, C10H16N5O13P3)
* Diphosphate (C00013, H4P2O7)
* AMP (C00020, C10H14N5O7P)
* L-Aspartate (C00049, C4H7NO4)
* L-Citrulline (C00327, C6H13N3O3)
* N-(L-Arginino)succinate (C03406, C10H18N4O6)

## Substrate-product pairs
* L-Aspartate / N-(L-Arginino)succinate (RC00380)
* L-Citrulline / N-(L-Arginino)succinate (RC00629)

## Pathways
* Arginine biosynthesis (map00220)
* Alanine, aspartate and glutamate metabolism (map00250)
* Metabolic pathways (map01100)
* Biosynthesis of secondary metabolites (map01110)
* Biosynthesis of amino acids (map01230)

## Modules
* Urea cycle (M00029)
* Arginine biosynthesis, ornithine => arginine (M00844)
* Arginine biosynthesis, glutamate => acetylcitrulline => arginine (M00845)
* Ornithine-ammonia cycle (M00978)

## Enzymes
* argininosuccinate synthase (EC 6.3.4.5)

## Orthologs
* argininosuccinate synthase (argG, ASS1, K01940): human ASS1; budding yeast ARG1; Arabidopsis AT4G24830; E. coli argG

## Cross-references
* RHEA: 10935
